MNXR203309: reaction in the MetaNetX namespace

Reaction: 2-oxoglutarate + sphingofungin B1 + O2 = CO2 + succinate + sphingofungin B
Mass and charge balanced.
Compounds:
- 2-oxoglutarate (MNXM1368744; chebi:16810), C5H4O5, charge -2, SMILES O=C([O-])CCC(=O)C(=O)[O-]
- sphingofungin B1 (MNXM1411855; chebi:231806), C20H39NO5, charge 0, SMILES CCCCCC[C@@H](O)CCCCCC/C=C/[C@H](O)C[C@H](O)[C@H]([NH3+])C(=O)[O-]
- O2 (MNXM735438; chebi:15379), O2, charge 0, SMILES O=O
- CO2 (MNXM13; chebi:16526), CO2, charge 0, SMILES O=C=O
- succinate (MNXM25; chebi:30031), C4H4O4, charge -2, SMILES O=C([O-])CCC(=O)[O-]
- sphingofungin B (MNXM82558; chebi:231807), C20H39NO6, charge 0, SMILES CCCCCC[C@@H](O)CCCCCC/C=C/[C@H](O)[C@@H](O)[C@H](O)[C@H]([NH3+])C(=O)[O-]
EC numbers: 1.14.11

The same reaction in each source database:
- MetaCyc RXN-24023: sphingofungin B1 + 2-oxoglutarate + dioxygen => sphingofungin B + succinate + CO2
- Rhea 81167: sphingofungin B1 + 2-oxoglutarate + O2 = sphingofungin B + succinate + CO2
